ethanol degradation I

Organism: Escherichia coli K-12 MG1655
Source: EcoCyc 27.1

Reaction steps:
1. ethanol + NAD+ <=> acetaldehyde + NADH + H+ (EC 1.1.1.1; ALCOHOL-DEHYDROG-RXN)
   enzyme: ethanol dehydrogenase, encoded by adhP (b1478); inhibited by pyrazole (noncompetitive), 4-methylpyrazole (noncompetitive); Km ethanol 700 µM, acetaldehyde 30 µM; kcat acetaldehyde 163 /s, ethanol 68 /s; evidence: experimental, PMID 10406936
   enzyme: ethanol dehydrogenase, encoded by adhE (b1241); cofactors: Fe2+; activated by NAD+, 3-pyridinecarboxaldehyde adenine dinucleotide, a thiol; inhibited by benzaldehyde (competitive), ADP-D-ribose, Zn2+, guaiacol, AMP (competitive), AMP; Km ethanol 240000 µM; evidence: experimental, PMID 6752127, 10612730, 10922373, 7033467, 12783863, 17280641. Note: The data from [PMID 4301680] and [PMID 7034777] are for E. coli B using partially purified AdhE, and purified AdhE, respectively. Non-substrates included chloral, formaldehyde, benzaldehyde, and D,L-glyceraldehyde. The substrate butanal was 30-40% as active as acetaldehyde, and propanal was 60% as active [PMID 4301680].
2. NAD+ + coenzyme A + acetaldehyde <=> H+ + NADH + acetyl-CoA (EC 1.2.1.10; ACETALD-DEHYDROG-RXN)
   enzyme: acetaldehyde dehydrogenase (acetylating), encoded by mhpF (b0351); inhibited by acetaldehyde (competitive); Km acetaldehyde 38000 µM, coenzyme A 90 µM, NAD+ 250 µM; kcat acetaldehyde 15.7 /s; evidence: computational, experimental, PMID 9098055, 23237860, 19915031, 24269999, 26384570
   enzyme: acetaldehyde dehydrogenase, encoded by adhE (b1241); activated by a thiol, 3-pyridinecarboxaldehyde adenine dinucleotide, NAD+; inhibited by AMP, ADP-D-ribose, AMP (competitive), guaiacol, benzaldehyde (competitive); Km acetaldehyde 5400 µM; evidence: experimental, PMID 6752127, 10612730, 10922373, 7033467, 17280641. Note: The data from [PMID 4301680] and [PMID 7034777] are for E. coli B using partially purified AdhE, and purified AdhE, respectively. Non-substrates included chloral, formaldehyde, benzaldehyde, and D,L-glyceraldehyde. The substrate butanal was 30-40% as active as acetaldehyde, and propanal was 60% as active [PMID 4301680].
   enzyme: acetaldehyde dehydrogenase, encoded by eutE (b2455); evidence: experimental, PMID 24269999, 26384570

Genes (4): adhP, adhE, mhpF, eutE

Identifier: ETOH-ACETYLCOA-ANA-PWY
Synonyms: acetyl-CoA biosynthesis (from alcohol)
Pathway class: Ethanol Degradation
Linked pathways: acetyl-CoA -> superpathway of glycolysis, pyruvate dehydrogenase, TCA, and glyoxylate bypass
Evidence: experimental

Summary:
Although E. coli encodes the enzymes constituting this pathway by which ethanol can be degraded to acetyl-CoA and thereby enter central metabolism, in wild type ethanol is not metabolized at a sufficient rate to support growth. Certain mutant strains, however, with altered patterns of gene expression can grow on ethanol as source source of carbon and energy.
